Signed pathway graph from Reactome. Organism: Homo sapiens.

active caspase-3 activates or gives rise to (+) DSG3; DSG1; UniProt:P35222-1 CTNNB1 subunit 1 115 1-115; CDH1; DSG2
CDH1 activates or gives rise to (+) CDH1
DSG1 activates or gives rise to (+) DSG1
DSG3 activates or gives rise to (+) DSG3
OCLN activates or gives rise to (+) OCLN

Genes (6): CDH1, CTNNB1, DSG1, DSG2, DSG3, OCLN

Pathway: Apoptotic cleavage of cell adhesion  proteins